Pathway figure: Signaling pathways of high-risk HPV oncogenes
Paper: A Review of HPV-Related Head and Neck Cancer. Kazuhiro Kobayashi, et al. J Clin Med. 2018 Sep;7(9):241. PMC6162868, F1
Candidate Homo sapiens genes, from OCR of the figure and alias matching: CCND1, CDK4, MDM2

Caption: Signaling pathways of high-risk HPV oncogenes. High-risk HPVs encodes two known viral oncogenes. E6 protein inactivates tumor suppressor p53 mediated DNA damage and apoptosis pathway. E7 protein inactivates tumor suppressor pRb mediated cell cycle regulation pathway.
